MNXR111839: R08284

Reaction: bis(2-chloroethyl)amine = Carboxyphosphamide
Not balanced or not checked.
Compounds:
- bis(2-chloroethyl)amine (MNXM10824; chebi:37599), C4H9Cl2N, charge 0, SMILES ClCCNCCCl
- Carboxyphosphamide (MNXM5656; chebi:3410), C7H15Cl2N2O4P, charge 0, SMILES NP(=O)(OCCC(=O)O)N(CCCl)CCCl

The same reaction in each source database:
- KEGG R08284: Carboxyphosphamide <=> Nornitrogen mustard
- ModelSEED rxn11812 (R08284): Carboxyphosphamide = Nornitrogen mustard
